LncRNAs can regulate gene expression by participating in chromatin looping (e.g
Crosstalk mechanisms between the WNT signaling pathway and long non-coding RNAs. Vasiliki Zarkou, et al. Noncoding RNA Res. 2018 Jun;3(2):42-53. PMC6096407, F4

LncRNAs can regulate gene expression by participating in chromatin looping (e.g. WiNTRLINC1).

Possible Homo sapiens genes, matched automatically to the figure's text: ASCL2, CTNNB1, TCF4
